# C20817
KEGG compound C20817
Also called: Carbapenem biosynthesis intermediate 1

Properties
- Formula: C9H14N2O3S
- Exact mass: 230.0725
- Mol weight: 230.29

Reactions
- (5R)-Carbapen-2-em-3-carboxylate + L-Cysteine <=> C20817 + CO2 (R10736)

Cross-references
- PubChem: 254741283
